# CRUMBS-PALS1-PATJ cell polarity complex
Organism: Drosophila melanogaster
Complex Portal accession: CPX-2408
Also called: CRB complex; Crumbs complex

Evolutionarily conserved complex that acts as a key regulator of cell polarity and cell shape. It localizes at the subapical region (SAR) above the adherens junction of epithelial cells where it plays a major role in establishment, regulation, and maintenance of apical polarity and acts as an apical component of tight junctions. In addition to the core components (which are always found together), other proteins can associate with the complex, depending on the type and developmental stage of the cell, thus providing it with functional diversity and flexibility. Mutations in its components are associated with a variety of retinal degenerations.

Properties: The core components of the crumbs complex are scaffolding proteins and recruit other polarity module proteins into close proximity.

Gene Ontology: apical junction complex (GO:0043296); establishment or maintenance of epithelial cell apical/basal polarity (GO:0045197)

Components:
- sdt (UniProt E2QD98)
- crb (Protein crumbs, UniProt P10040)
- Patj (Patj homolog, UniProt Q9NB04)

Evidence: biological system reconstruction evidence based on inference from background scientific knowledge used in manual assertion (ECO:0005547)
References: PMID 29651238, PMID 23136386, PMID 18177979